MNXR155312: Cytidine 5'-monophosphate N-acetylneuraminate synthetase

Reaction: CMP-N-Acetylneuraminate (MNXM1092720) + diphosphate (MNXM11) = CTP (MNXM1103718) + N-acetyl-beta-neuraminate (MNXM1106047)
Not balanced or not checked.
Compounds:
- CMP-N-Acetylneuraminate (MNXM1092720; biggM:cmpacneun)
- diphosphate (MNXM11; chebi:33019), HO7P2, charge -3, SMILES [H]OP(=O)([O-])OP(=O)([O-])[O-]
- CTP (MNXM1103718; chebi:37563), C9H12N3O14P3, charge -4, SMILES NC1=NC(=O)N([C@@H]2O[C@H](COP(=O)([O-])OP(=O)([O-])OP(=O)([O-])[O-])[C@@H](O)[C@H]2O)C=C1
- N-acetyl-beta-neuraminate (MNXM1106047; chebi:58705), C11H18NO9, charge -1, SMILES CC(=O)N[C@H]1[C@H]([C@H](O)[C@H](O)CO)O[C@](O)(C(=O)[O-])C[C@@H]1O

The same reaction in each source database:
- BiGG CMPACNEUS (Cytidine 5'-monophosphate N-acetylneuraminate synthetase): Diphosphate + CMP-N-Acetylneuraminate = N-Acetylneuraminate + CTP C9H12N3O14P3
